Mir449c (MGI:MGI:3639505)
Organism: Mus musculus
Type: Gene Ontology causal activity model

Annotated activities:
- Mir449c acts causally upstream of or within negative regulation of gene expression [genetic interaction: PMID 24982181]
- Mir449c acts causally upstream of or within embryonic brain development [genetic interaction: PMID 24982181]
- Mir449c acts causally upstream of or within post-embryonic development [genetic interaction: PMID 24982181]
- Mir449c acts causally upstream of or within spermatogenesis [genetic interaction: PMID 24982181]
- Mir449c acts causally upstream of or within cellular response to leukemia inhibitory factor [expression pattern: PMID 20439489]
- Mir449c acts causally upstream of or within motile cilium assembly [genetic interaction: PMID 24982181]
- Mir449c acts causally upstream of or within multicellular organism growth [genetic interaction: PMID 24982181]